E3 ubiquitin ligase: fzr (fizzy-related)
Species: Drosophila melanogaster
Database: UbiBrowser, known E3 ligase substrates
Description: E3 family: CDC20

Substrates (2):
- wts (warts): PMID 31000600
- Orc1 (Origin recognition complex subunit 1): PMID 22199232
